pomegranate fruit rind
Rattus norvegicus, Comparative Toxicogenomics Database, MeSH C000712310

Interactions in context:
- pomegranate fruit rind inhibits the reaction [Thioacetamide results in increased expression of ACTA2 mRNA] (PMID 32718261)
- pomegranate fruit rind promotes the reaction [Curcumin inhibits the reaction [Thioacetamide results in increased expression of ACTA2 mRNA]] (PMID 32718261)
- pomegranate fruit rind inhibits the reaction [Thioacetamide results in decreased expression of ALB protein] (PMID 32718261)
- pomegranate fruit rind promotes the reaction [Curcumin inhibits the reaction [Thioacetamide results in decreased expression of ALB protein]] (PMID 32718261)
- pomegranate fruit rind inhibits the reaction [Thioacetamide results in increased expression of COL1A1 mRNA] (PMID 32718261)
- pomegranate fruit rind promotes the reaction [Curcumin inhibits the reaction [Thioacetamide results in increased expression of COL1A1 mRNA]] (PMID 32718261)
- pomegranate fruit rind inhibits the reaction [Thioacetamide results in increased activity of GPT protein] (PMID 32718261)
- pomegranate fruit rind promotes the reaction [Curcumin inhibits the reaction [Thioacetamide results in increased activity of GPT protein]] (PMID 32718261)
- pomegranate fruit rind inhibits the reaction [Thioacetamide results in decreased expression of HMOX1 mRNA] (PMID 32718261)
- pomegranate fruit rind promotes the reaction [Curcumin inhibits the reaction [Thioacetamide results in decreased expression of HMOX1 mRNA]] (PMID 32718261)
- pomegranate fruit rind inhibits the reaction [Thioacetamide results in increased expression of IL1B protein] (PMID 32718261)
- pomegranate fruit rind promotes the reaction [Curcumin inhibits the reaction [Thioacetamide results in increased expression of IL1B protein]] (PMID 32718261)
- pomegranate fruit rind inhibits the reaction [Thioacetamide results in increased expression of MPO protein] (PMID 32718261)
- pomegranate fruit rind promotes the reaction [Curcumin inhibits the reaction [Thioacetamide results in increased expression of MPO protein]] (PMID 32718261)
- pomegranate fruit rind inhibits the reaction [Thioacetamide results in decreased expression of NFE2L2 mRNA] (PMID 32718261)
- pomegranate fruit rind promotes the reaction [Curcumin inhibits the reaction [Thioacetamide results in decreased expression of NFE2L2 mRNA]] (PMID 32718261)
- pomegranate fruit rind inhibits the reaction [Thioacetamide results in increased expression of NOS2 protein] (PMID 32718261)
- pomegranate fruit rind promotes the reaction [Curcumin inhibits the reaction [Thioacetamide results in increased expression of NOS2 protein]] (PMID 32718261)
- pomegranate fruit rind inhibits the reaction [Thioacetamide results in increased expression of RELA protein] (PMID 32718261)
- pomegranate fruit rind promotes the reaction [Curcumin inhibits the reaction [Thioacetamide results in increased expression of RELA protein]] (PMID 32718261)
- pomegranate fruit rind inhibits the reaction [Thioacetamide results in increased phosphorylation of SMAD3 protein] (PMID 32718261)
- pomegranate fruit rind promotes the reaction [Curcumin inhibits the reaction [Thioacetamide results in increased phosphorylation of SMAD3 protein]] (PMID 32718261)
- pomegranate fruit rind inhibits the reaction [Thioacetamide results in increased expression of TGFB1 protein] (PMID 32718261)
- pomegranate fruit rind promotes the reaction [Curcumin inhibits the reaction [Thioacetamide results in increased expression of TGFB1 protein]] (PMID 32718261)
- pomegranate fruit rind inhibits the reaction [Thioacetamide results in increased expression of TNF protein] (PMID 32718261)
- pomegranate fruit rind promotes the reaction [Curcumin inhibits the reaction [Thioacetamide results in increased expression of TNF protein]] (PMID 32718261)

Effects on cell and tissue processes:
- pomegranate fruit rind inhibits the reaction [Thioacetamide results in increased alkaline phosphatase activity], in Serum (PMID 32718261)
- pomegranate fruit rind promotes the reaction [Curcumin inhibits the reaction [Thioacetamide results in increased alkaline phosphatase activity]], in Serum (PMID 32718261)
- pomegranate fruit rind inhibits the reaction [Thioacetamide results in increased collagen fibril organization], in Liver (PMID 32718261)
- pomegranate fruit rind promotes the reaction [Curcumin inhibits the reaction [Thioacetamide results in increased collagen fibril organization]], in Liver (PMID 32718261)
- pomegranate fruit rind inhibits the reaction [[Thioacetamide affects glutathione metabolic process] which results in decreased abundance of Glutathione], in Liver (PMID 32718261)
- pomegranate fruit rind promotes the reaction [Curcumin inhibits the reaction [[Thioacetamide affects glutathione metabolic process] which results in decreased abundance of Glutathione]], in Liver (PMID 32718261)
- pomegranate fruit rind inhibits the reaction [Thioacetamide results in increased L-aspartate:2-oxoglutarate aminotransferase activity], in Serum (PMID 32718261)
- pomegranate fruit rind promotes the reaction [Curcumin inhibits the reaction [Thioacetamide results in increased L-aspartate:2-oxoglutarate aminotransferase activity]], in Serum (PMID 32718261)
- pomegranate fruit rind inhibits the reaction [[Thioacetamide results in increased lipid oxidation] which results in increased abundance of Malondialdehyde], in Liver (PMID 32718261)
- pomegranate fruit rind promotes the reaction [Curcumin inhibits the reaction [[Thioacetamide results in increased lipid oxidation] which results in increased abundance of Malondialdehyde]], in Liver (PMID 32718261)
- pomegranate fruit rind inhibits the reaction [Thioacetamide results in increased necrotic cell death], in Hepatocytes (PMID 32718261)
- pomegranate fruit rind promotes the reaction [Curcumin inhibits the reaction [Thioacetamide results in increased necrotic cell death]], in Hepatocytes (PMID 32718261)
- pomegranate fruit rind inhibits the reaction [Thioacetamide results in decreased superoxide dismutase activity], in Liver (PMID 32718261)
- pomegranate fruit rind promotes the reaction [Curcumin inhibits the reaction [Thioacetamide results in decreased superoxide dismutase activity]], in Liver (PMID 32718261)
